Candidate Homo sapiens genes, from OCR of the figure and alias matching: GRK1, GRK4, GRK6, GRK3, GRK5, GRK2, GRK7

Caption: Diagrammatic representation of biased signaling at a G-protein coupled receptor (GPCR). In this example, an unbiased agonist is depicted that engages the GPCR and activates both G protein-dependent [i.e., adenylyl cyclase/cyclic adenosine monophosphate (cAMP)] and -independent (i.e., β-arrestin) signaling pathways. A biased agonist engages the receptor to generate a GPCR-ligand conformational ensemble that preferentially activates one or the other signaling cascade. If the preferentially activated signaling pathway were associated with a therapeutic effect vs. a harmful response from the non-preferred signaling pathway, the resulting signal bias could generate a pharmacologically improved therapeutic with less risk of on-target adverse events as compared to the unbiased ligand.
Paper: Functional selectivity at G-protein coupled receptors: Advancing cannabinoid receptors as drug targets. Srikrishnan Mallipeddi, et al. Biochem Pharmacol. ;128:1-11. PMC5470118, F1
Pathway figure: Diagrammatic representation of biased signaling at a G-protein coupled receptor (GPCR)
